Metabolic parasitism and intercellular signaling networks within the rheumatoid synovial bioreactor
Metabolic-epigenetic rewiring in rheumatoid arthritis: from pathogenic memory to precision restoration. Shu Li, et al. Front Immunol. 2026 Apr 28;17(NA). PMC13161131, F2

Metabolic parasitism and intercellular signaling networks within the rheumatoid synovial bioreactor. The hypoxic and nutrient-deprived synovial microenvironment forces diverse resident and infiltrating cells into a highly intertwined metabolic-epigenetic web. (Central) Macrophage & FLS Factory: Driven by severe inflammation, the downregulation of the spliceosome protein RBM25 leads to aberrant ACLY splicing and robust ACLY lactylation. This heavily rewires metabolism, triggering a massive expansion of the intracellular acetyl-CoA pool and a massive lactate surge into the extracellular space. (Top) CD4+ T Cell Organelle Crisis: Deprived of local glucose, starved T cells undergo tricarboxylic acid (TCA) cycle reversal, leading to a profound depletion of mitochondrial aspartate. This specific deficit triggers endoplasmic reticulum (ER) stress via GRP78 deribosylation, ultimately transforming T cells into highly potent TNF-α super-producers. (Bottom Left) Endothelial Cell Reprogramming: Through paracrine lactate shuttling, exogenous lactate enters adjacent endothelial cells and decisively suppresses the epigenetic eraser SIRT1. The resulting hyper-acetylation of p53 and p65 unleashes aggressive, pathological blood vessel sprouting (pannus formation). (Bottom Right) Chondrocyte Destruction: The extracellular acidification (H+ surge) driven by massive lactate efflux persistently activates acid-sensing ASIC1a channels on chondrocytes. This ionic stress impairs the SIRT3 protective pathway, precipitating irreversible joint degradation via PANoptosis

Candidate Homo sapiens genes, from OCR of the figure and alias matching: CD4, RBM25, ACLY, SIRT1, TNF, SIRT3
